Organism: Homo sapiens

Complexes listed under this subunit:
A8K008, [this subunit] [PDB; PDB:4o5l]
IgM - Ig lambda 3 immunoglobulin complex, constant regions: IGHM x2, [this subunit] x2 [ComplexPortal; PMID 14755292, 20176268]
IgD - Ig lambda 3 immunoglobulin complex, constant regions: IGHD x2, [this subunit] x2 [ComplexPortal; PMID 14755292, 20176268]
IgE - Ig lambda 3 immunoglobulin complex, constant regions: IGHE x2, [this subunit] x2 [ComplexPortal; PMID 14755292, 20176268]
IgM - Ig lambda 2 immunoglobulin complex, constant regions: IGHM x2, P0CG05 x2 [ComplexPortal; PMID 14755292, 20176268]
IgD - Ig lambda 2 immunoglobulin complex, constant regions: IGHD x2, P0CG05 x2 [ComplexPortal; PMID 14755292, 20176268]
IgE - Ig lambda 2 immunoglobulin complex, constant regions: IGHE x2, P0CG05 x2 [ComplexPortal; PMID 14755292, 20176268]
IgG2 - Ig lambda 3 immunoglobulin complex, constant regions: IGHG2 x2, [this subunit] x2 [ComplexPortal; PMID 14755292, 20176268]
IgG4 - Ig lambda 3 immunoglobulin complex, constant regions: IGHG4 x2, [this subunit] x2 [ComplexPortal; PMID 14755292, 20176268]
IgA1 - Ig lambda 3 immunoglobulin complex, constant regions: IGHA1 x2, [this subunit] x2 [ComplexPortal; PMID 14755292, 20176268]
IgG3 - Ig lambda 3 immunoglobulin complex, constant regions: IGHG3 x2, [this subunit] x2 [ComplexPortal; PMID 14755292, 20176268]
IgA2 - Ig lambda 3 immunoglobulin complex, constant regions: IGHA2 x2, [this subunit] x2 [ComplexPortal; PMID 14755292, 20176268]
IgA1 - Ig lambda 2 immunoglobulin complex, constant regions: IGHA1 x2, P0CG05 x2 [ComplexPortal; PMID 14755292, 20176268]
IgG4 - Ig lambda 2 immunoglobulin complex, constant regions: IGHG4 x2, P0CG05 x2 [ComplexPortal; PMID 14755292, 20176268]
IgA2 - Ig lambda 2 immunoglobulin complex, constant regions: IGHA2 x2, P0CG05 x2 [ComplexPortal; PMID 14755292, 20176268]
IgG3 - Ig lambda 2 immunoglobulin complex, constant regions: IGHG3 x2, P0CG05 x2 [ComplexPortal; PMID 14755292, 20176268]
IgG2 - Ig lambda 2 immunoglobulin complex, constant regions: IGHG2 x2, P0CG05 x2 [ComplexPortal; PMID 14755292, 20176268]

Subunit: IGLC3